One subsystem of Chang2011_MetabolicNetworkReconstruction_ChlamydomonasReinhardtii (BioModels MODEL1106200000), a genome-scale metabolic model of Chlamydomonas reinhardtii: 33 reactions and 38 genes.

1. alanine---glyoxylate aminotransferase, glyoxysome
   L-Alanine + Glyoxylate -> Glycine + Pyruvate  (glyoxysome)
   Genes: CRv4_Au5.s3.g10803.t1

2. Acetyl-CoA:glycine C-acetyltransferase, EC 2.3.1.29, 2.3.1.37
   Acetyl-CoA + Glycine <-> L-2-Amino-3-oxobutanoic acid + CoA + H+  (glyoxysome)
   Genes: CRv4_Au5.s1.g2199.t1

3. L-2-amino-3-oxobutanoate decarboxylation (spontaneous), EC 1.1.1.381
   L-2-Amino-3-oxobutanoic acid + H+ -> Aminoacetone + CO2  (glyoxysome)

4. amine oxidase, glyoxysomal, EC 1.4.3.21, 1.4.3.4, 1.4.3.6
   Aminoacetone + H+ + H2O + O2 -> Hydrogen peroxide + Methylglyoxal + Ammonium  (glyoxysome)
   Genes: CRv4_Au5.s9.g15260.t1

5. dihydrolipoyl dehydrogenase
   Dihydrolipolprotein + NAD+ -> H+ + Lipoylprotein + NADH  (mitochondria)
   Genes: CRv4_Au5.s31.g11386.t1

6. glycine dehydrogenase (decarboxylating), EC 1.4.4.2
   Glycine + Lipoylprotein -> S-Aminomethyldihydrolipoylprotein + CO2  (mitochondria)
   Genes: CRv4_Au5.s12.g3759.t1 and CRv4_Au5.s6.g12461.t1

7. Glycolate dehydrogenase
   Oxidized ferredoxin + Glycolate -> Reduced ferredoxin + Glyoxylate  (mitochondria)
   Genes: CRv4_Au5.s12.g4262.t1 and CRv4_Au5.s6.g13173.t1

8. alanine---glyoxylate aminotransferase
   L-Alanine + Glyoxylate -> Glycine + Pyruvate  (mitochondria)
   Genes: CRv4_Au5.s3.g10803.t1

9. glycine hydroxymethyltransferase
   Glycine + H2O + 5,10-Methylenetetrahydrofolate <-> L-Serine + 5,6,7,8-Tetrahydrofolate  (mitochondria)
   Genes: CRv4_Au5.s9.g15712.t1

10. serine--glyoxylate aminotransferase, EC 2.6.1.45
   Glyoxylate + L-Serine <-> Glycine + Hydroxypyruvate  (mitochondria)
   Genes: CRv4_Au5.s1.g1073.t1 or CRv4_Au5.s1.g1073.t2

11. glycine---tRNA ligase, mitochondria, EC 6.1.1.14
   ATP + Glycine + tRNA(Gly) -> AMP + Glycyl-tRNA(Gly) + Diphosphate  (mitochondria)
   Genes: CRv4_Au5.s5.g12019.t1

12. glycerate dehydrogenase, mitochondrial, EC 4.2.1.30
   H+ + Hydroxypyruvate + NADH -> (R)-Glycerate + NAD+  (mitochondria)
   Genes: CRv4_Au5.s6.g13306.t1

13. glycine transaminase, EC 2.6.1.4, 2.6.1.44
   L-Glutamate + Glyoxylate -> 2-Oxoglutarate + Glycine  (mitochondria)
   Genes: CRv4_Au5.s1.g1073.t1 or CRv4_Au5.s10.g680.t1 or CRv4_Au5.s6.g13094.t1

14. D-Glycerate:NADP+ 2-oxidoreductase
   (R)-Glycerate + NADP+ <-> H+ + Hydroxypyruvate + NADPH  (cytosol)
   Genes: CRv4_Au5.s16.g6846.t1 or CRv4_Au5.s2.g8547.t1

15. serine---pyruvate transaminase
   Pyruvate + L-Serine <-> L-Alanine + Hydroxypyruvate  (cytosol)
   Genes: CRv4_Au5.s1.g1073.t1 or CRv4_Au5.s1.g1073.t2

16. ATP:(R)-glycerate 3-phosphotransferase, EC 2.7.1.31
   ATP + (R)-Glycerate -> 3-Phospho-D-glycerate + ADP + H+  (chloroplast)
   Genes: CRv4_Au5.s12.g3910.t1

17. phosphoglycerate dehydrogenase, EC 1.1.1.95
   3-Phospho-D-glycerate + NAD+ -> 3-Phosphohydroxypyruvate + H+ + NADH  (chloroplast)
   Genes: CRv4_Au5.s7.g14327.t1

18. phosphoserine aminotransferase, EC 2.6.1.52
   3-Phosphohydroxypyruvate + L-Glutamate -> 2-Oxoglutarate + O-Phospho-L-serine  (chloroplast)
   Genes: CRv4_Au5.s7.g14072.t1

19. aspartate aminotransferase, chloroplast, EC 2.6.1.1
   2-Oxoglutarate + L-Aspartate <-> L-Glutamate + Oxaloacetate  (chloroplast)
   Genes: CRv4_Au5.s2.g8757.t1 or CRv4_Au5.s2.g9246.t1

20. phosphoserine phosphatase, EC 3.1.3.3
   H2O + O-Phospho-L-serine -> Phosphate + L-Serine  (chloroplast)
   Genes: CRv4_Au5.s3.g11319.t1

21. threonine ammonia-lyase (serine), EC 4.3.1.15, 4.3.1.17, 4.3.1.19
   L-Serine <-> Ammonium + Pyruvate  (chloroplast)
   Genes: CRv4_Au5.s2.g8272.t1

22. glycine---tRNA ligase
   ATP + Glycine + tRNA(Gly) -> AMP + Glycyl-tRNA(Gly) + Diphosphate  (cytosol)
   Genes: CRv4_Au5.s10.g308.t1 or CRv4_Au5.s5.g12019.t1

23. Phosphoglycolate phosphatase, chloroplast, EC 3.1.3.18
   2-Phosphoglycolate + H2O -> Glycolate + Phosphate  (chloroplast)
   Genes: CRv4_Au5.s3.g10524.t1

24. serine---tRNA ligase
   ATP + L-Serine + tRNA(Ser) -> AMP + Diphosphate + L-Seryl-tRNA(Ser)  (cytosol)
   Genes: CRv4_Au5.s2.g8460.t1 or CRv4_Au5.s3.g10935.t1

25. threonine---tRNA ligase
   ATP + L-Threonine + tRNA(Thr) -> AMP + Diphosphate + L-Threonyl-tRNA(Thr)  (cytosol)
   Genes: CRv4_Au5.s10.g84.t1 or CRv4_Au5.s6.g12864.t1

26. threonine---tRNA ligase, mitochondria
   ATP + L-Threonine + tRNA(Thr) -> AMP + Diphosphate + L-Threonyl-tRNA(Thr)  (mitochondria)
   Genes: CRv4_Au5.s6.g12864.t1

27. aspartate kinase, EC 2.7.2.4
   L-Aspartate + ATP -> 4-Phospho-L-aspartate + ADP  (chloroplast)
   Genes: CRv4_Au5.s10.g807.t1 or CRv4_Au5.s31.g11378.t1

28. aspartate-semialdehyde dehydrogenase, EC 1.2.1.11
   4-Phospho-L-aspartate + H+ + NADPH -> L-Aspartate 4-semialdehyde + NADP+ + Phosphate  (chloroplast)
   Genes: CRv4_Au5.s2.g9297.t1

29. homoserine dehydrogenase, EC 1.1.1.3
   L-Aspartate 4-semialdehyde + H+ + NADPH -> L-Homoserine + NADP+  (chloroplast)
   Genes: CRv4_Au5.s2.g8991.t1 or CRv4_Au5.s31.g11378.t1

30. homoserine kinase, EC 2.7.1.39
   ATP + L-Homoserine -> ADP + H+ + O-Phospho-L-homoserine  (chloroplast)
   Genes: CRv4_Au5.s2.g8449.t1

31. threonine synthase, EC 4.2.3.1
   H2O + O-Phospho-L-homoserine -> Phosphate + L-Threonine  (chloroplast)
   Genes: CRv4_Au5.s10.g679.t1

32. threonine aldolase, EC 4.1.2.48, 4.1.2.5
   L-Threonine <-> Acetaldehyde + Glycine  (chloroplast)
   Genes: CRv4_Au5.s10.g124.t2

33. dihydrolipoamide dehydrogenase (E3), chloroplast, EC 1.8.1, 1.8.1.4
   Dihydrolipoamide + NAD+ <-> H+ + Lipoamide + NADH  (chloroplast)
   Genes: CRv4_Au5.s1.g1301.t1

Subsystem: Glycine, serine and threonine metabolism